Reaction: D-glucose 6-phosphate (MNXM1364111) = keto-D-fructose 6-phosphate (MNXM89629)
Mass and charge balanced.

The same reaction in each source database:
- SABIO-RK: D-Glucose 6-phosphate = D-Fructose 6-phosphate
- SABIO-RK: Glucose 6-phosphate = D-Fructose 6-phosphate
- VMH: D-Glucose 6-phosphate => D-Fructose 6-phosphate

Names: glucose-6-phosphate isomerase
EC numbers: 5.3.1.9 (glucose-6-phosphate isomerase)
Source identifiers: SABIO-RK 1123, SABIO-RK 8448, VMH PGI
MetaNetX MNXR130328
